Reaction: L-serine + sulfanediyl group = L-cysteine + H2O
Not balanced or not checked.
Compounds:
- L-serine (MNXM737787; chebi:33384), C3H7NO3, charge 0, SMILES [NH3+][C@@H](CO)C(=O)[O-]
- sulfanediyl group (MNXM740690; chebi:29830), S*2, charge 0, SMILES [*]S[*]
- L-cysteine (MNXM738068; chebi:35235), C3H7NO2S, charge 0, SMILES [NH3+][C@@H](CS)C(=O)[O-]
- H2O (WATER; mnx:WATER), H2O, charge 0, SMILES [H]O[H]

The same reaction in each source database:
- SABIO-RK: L-Serine + Sulfide = H2O + L-Cysteine

Names: cystathionine beta-synthase
EC numbers: 4.2.1.22 (cystathionine beta-synthase)
Source identifiers: SABIO-RK 1214
MetaNetX MNXR131107
